Automatic matches of the figure's words to Homo sapiens gene names (unchecked): ATR, ATM, CHEK2

Caption: . Schematic flow for searching the tagSNPs in ATR/CHEK1, ATM/CHEK2.
Paper: Association of genetic variants in ATR-CHEK1 and ATM-CHEK2 pathway genes with risk of colorectal cancer in a Chinese population. Shijia Wang, et al. Oncotarget. 2018 Jun 1;9(42):26616-26624. PMC6003554, F2
Pathway figure: Association of genetic variants in ATR-CHEK1 and ATM-CHEK2 pathway genes with risk of colorectal cancer in a Chinese population
